Ligand: AT2G35612
Organism: Arabidopsis thaliana

Receptors in cell-cell communication lists:
1. AT1G72180: listed by PlantPhoneDB; from literature
2. XIP1: listed by PlantPhoneDB; from literature